Reaction: beta-D-ribosylnicotinate (MNXM1102169) + phosphate (MNXM9) = nicotinate beta-D-ribonucleotide (MNXM1108016) + H2O (WATER)
Mass and charge balanced.
Compounds:
- beta-D-ribosylnicotinate (MNXM1102169; chebi:58527), C11H13NO6, charge 0, SMILES O=C([O-])C1=CC=C[N+]([C@@H]2O[C@H](CO)[C@@H](O)[C@H]2O)=C1
- phosphate (MNXM9; chebi:43474), HO4P, charge -2, SMILES [H]OP(=O)([O-])[O-]
- nicotinate beta-D-ribonucleotide (MNXM1108016; chebi:57502), C11H12NO9P, charge -2, SMILES O=C([O-])C1=CC=C[N+]([C@@H]2O[C@H](COP(=O)([O-])[O-])[C@@H](O)[C@H]2O)=C1
- H2O (WATER; mnx:WATER), H2O, charge 0, SMILES [H]O[H]

The same reaction in each source database:
- BiGG: Phosphate + Nicotinate D-ribonucleoside = H2O H2O + Nicotinate D-ribonucleotide
- KEGG: Nicotinate D-ribonucleotide + H2O <=> Nicotinate D-ribonucleoside + Orthophosphate
- MetaCyc: beta-nicotinate D-ribonucleotide + H2O => beta-D-ribosylnicotinate + phosphate
- Rhea: nicotinate beta-D-ribonucleotide + H2O = beta-D-ribosylnicotinate + phosphate
- ModelSEED: H2O + Nicotinate ribonucleotide = Phosphate + Nicotinate D-ribonucleoside
- VMH: Water + Nicotinate D-ribonucleotide => hydrogenphosphate + Nicotinate D-ribonucleoside

Names: 5'-nucleotidase; nicotinate D-ribonucleotide phosphohydrolase; Nicotinate D-ribonucleotide phosphohydrolase; R03346
EC numbers: 3.1.3.-; 3.1.3.5 (5'-nucleotidase)
Source identifiers: BiGG NT5C, KEGG R03346, MetaCyc RXN-14227, Rhea 30935, ModelSEED rxn02400, VMH NT5C
MetaNetX MNXR188523
